Ortholog: KIF-binding protein
KEGG ortholog K23845
Symbol: KIFBP

[Diseases]
* Goldberg-Shprintzen megacolon syndrome (H00936)

[Functional classification]
* KEGG Orthology (KO) > Brite Hierarchies > Protein families: signaling and cellular processes > Cytoskeleton proteins
* Cytoskeleton proteins > Eukaryotic cytoskeleton proteins > Microtubules > Tubulin-binding proteins > Others

[Genes in model organisms]
* Homo sapiens (human): KIFBP
* Mus musculus (house mouse): Kifbp
* Drosophila melanogaster (fruit fly): CG14043
* Rattus norvegicus (rat): Kifbp
* Danio rerio (zebrafish): kifbp

[Cross-references]
* GO: 0019894

[References]
* Wozniak MJ et al. The novel protein KBP regulates mitochondria localization by interaction with a kinesin-like protein. BMC Cell Biol 6:35 (2005) doi:10.1186/1471-2121-6-35
